Pyridoxal 5'-phosphate biosynthesis in Bacillus velezensis (strain DSM 23117 / BGSC 10A6 / LMG 26770 / FZB42) (Bacillus amyloliquefaciens subsp. plantarum)

Class: Cofactor biosynthesis

Member: Pyridoxal 5'-phosphate synthase subunit PdxS, gene pdxS (RBAM_000140), UniProt A7Z0D3, EC 4.3.3.6
  aldehydo-D-ribose 5-phosphate + D-glyceraldehyde 3-phosphate + L-glutamine = pyridoxal 5'-phosphate + L-glutamate + phosphate + 3 H2O + H(+) [RHEA:31507]
  Evidence for the pathway: by sequence model
Member: Pyridoxal 5'-phosphate synthase subunit PdxT, gene pdxT (RBAM_000150), UniProt A7Z0D4, EC 4.3.3.6, 3.5.1.2
  aldehydo-D-ribose 5-phosphate + D-glyceraldehyde 3-phosphate + L-glutamine = pyridoxal 5'-phosphate + L-glutamate + phosphate + 3 H2O + H(+) [RHEA:31507]
  L-glutamine + H2O = L-glutamate + NH4(+) [RHEA:15889]
  Function: Catalyzes the hydrolysis of glutamine to glutamate and ammonia as part of the biosynthesis of pyridoxal 5'-phosphate. The resulting ammonia molecule is channeled to the active site of PdxS.
  Evidence for the pathway: by sequence model
